MNXR102749: PI4P3K 16 0 18 1

Reaction: 1-Phosphatidyl-1D-myo-inositol 4-phosphate (homo sapiens, C16:0, C18:1) (MNXM146434) + ATP (MNXM3) = Pail34p hs 16 0 18 1 (MNXM148395) + ADP (MNXM40333)
Not balanced or not checked.
Compounds:
- 1-Phosphatidyl-1D-myo-inositol 4-phosphate (homo sapiens, C16:0, C18:1) (MNXM146434; biggM:pail4p_hs_16_0_18_1)
- ATP (MNXM3; chebi:30616), C10H12N5O13P3, charge -4, SMILES NC1=NC=NC2=C1N=CN2[C@@H]1O[C@H](COP(=O)([O-])OP(=O)([O-])OP(=O)([O-])[O-])[C@@H](O)[C@H]1O
- Pail34p hs 16 0 18 1 (MNXM148395; biggM:pail34p_hs_16_0_18_1)
- ADP (MNXM40333; chebi:456216), C10H12N5O10P2, charge -3, SMILES NC1=NC=NC2=C1N=CN2[C@@H]1O[C@H](COP(=O)([O-])OP(=O)([O-])[O-])[C@@H](O)[C@H]1O

The same reaction in each source database:
- BiGG PI4P3K_16_0_18_1 (PI4P3K 16 0 18 1): ADP C10H12N5O10P2 + H+ + Pail34p hs 16 0 18 1[c] = ATP C10H12N5O13P3 + 1-Phosphatidyl-1D-myo-inositol 4-phosphate (homo sapiens, C16:0, C18:1)
